quinolactacin A2 biosynthetic gene cluster (FunBGCs FBGC00575)

Organism: Penicillium citrinum ATCC 9849
Core enzymes: NRPS, NRPS-like

Genes, in cluster order
- qulA (Pencit__000535; Pencit_:cds.g535.t1): nonribosomal peptide synthetase QulA
- qulB (Pencit__000536; Pencit_:cds.g536.t1): nonribosomal peptide synthetase QulB
- qulM (Pencit__000537; Pencit_:cds.g537.t1): methyltransferase QulM
- qulI (Pencit__000538; Pencit_:cds.g538.t1): indoleamine 2,3-dioxygenase QulI
- qulF (Pencit__000539; Pencit_:cds.g539.t1): FMN-dependent dehydrogenase QulF
- qulP (Pencit__000540; Pencit_:cds.g540.t1): major facilitator superfamily transporter QulP

References: PMID 32663343, doi:10.1002/anie.202005770